Peptidase T (gene PEPT, UniProt A1AA21, HMDBP14574); also called Aminotripeptidase, Tripeptide aminopeptidase, Tripeptidase

Organism: Escherichia coli APEC O1
EC: 3.4.11.4
Specific function: Cleaves the N-terminal amino acid of tripeptides.
Domains: Peptidase_M20 (PF01546), M20_dimer (PF07687)

Associated metabolites:
Tripeptide

Gene Ontology:
Biological process: peptide catabolic process
Cellular component: cytoplasm
Molecular function: zinc ion binding; metallopeptidase activity; tripeptide aminopeptidase activity

References:
PMID 17293413